Pathway: flavonoid biosynthesis
Organism: Phaseolus vulgaris (Kidney bean) (French bean)

Class: Secondary metabolite biosynthesis

Member: Chalcone--flavanone isomerase, gene CHI, UniProt P14298, EC 5.5.1.6
  a chalcone = a flavanone.
Member: Chalcone synthase 17, gene CHS17, UniProt P49440, EC 2.3.1.74
  (E)-4-coumaroyl-CoA + 3 malonyl-CoA + 3 H(+) = 2',4,4',6'-tetrahydroxychalcone + 3 CO2 + 4 CoA [RHEA:11128]
